Organism: Escherichia coli K-12 MG1655
General function: Amino acid transport and metabolism
Specific function: The glycine cleavage system catalyzes the degradation of glycine. The H protein shuttles the methylamine group of glycine from the P protein to the T protein

## Pathways
Glycine, serine and threonine metabolism (ec00260)

## Metabolites
5,10-Methylene-THF; Ammonia; Ammonium; Carbon dioxide; Glycine; Hydrogen ion; NAD; NADH; Tetrahydrofolic acid

## Gene Ontology
Component: glycine cleavage complex; intracellular membrane-bounded organelle; macromolecular complex; membrane-bounded organelle; mitochondrion; organelle; protein complex
Process: cellular amino acid and derivative metabolic process; cellular amino acid metabolic process; cellular metabolic process; glycine catabolic process; glycine decarboxylation via glycine cleavage system; glycine metabolic process; metabolic process; serine family amino acid metabolic process

## References
PMID 9278503, PMID 16738553, PMID 8375392, PMID 8181752, PMID 8219277, PMID 1802033

Protein: Glycine cleavage system H protein (gcvH, b2904, UniProt P0A6T9)